N3-cyclopropyl-7-((4-(1-methylethyl)phenyl)methyl)-7H-pyrrolo(3, 2-f)quinazoline-1,3-diamine
Homo sapiens, Comparative Toxicogenomics Database, MeSH C415424

Interactions in context:
- [N3-cyclopropyl-7-((4-(1-methylethyl)phenyl)methyl)-7H-pyrrolo(3, 2-f)quinazoline-1,3-diamine binds to and results in decreased activity of F2R protein] promotes the reaction [CGB3 protein results in increased chemical synthesis of Progesterone] (PMID 22207716)
